Pantothenate biosynthesis, 2-oxoisovalerate/spermine => pantothenate
KEGG module M00913
Class: Pathway modules > Metabolism of cofactors and vitamins > Cofactor and vitamin metabolism

Reaction steps
Step 1: 3-Methyl-2-oxobutanoic acid => 2-Dehydropantoate. 5,10-Methylenetetrahydrofolate + 3-Methyl-2-oxobutanoic acid + H2O <=> Tetrahydrofolate + 2-Dehydropantoate (R01226, EC 2.1.2.11); catalysed by 3-methyl-2-oxobutanoate hydroxymethyltransferase (panB, K00606). Genes: budding yeast ECM31; Arabidopsis KPHMT1, PANB2; E. coli panB.
Step 2: 2-Dehydropantoate => (R)-Pantoate. (R)-Pantoate + NADP+ <=> 2-Dehydropantoate + NADPH + H+ (R02472, EC 1.1.1.169); catalysed by 2-dehydropantoate 2-reductase (panE, apbA, K00077). Genes: budding yeast PAN5; E. coli panE.
Step 3: New starting compound: Spermine => 3-Aminopropanal. Spermine + Oxygen + H2O <=> Spermidine + 3-Aminopropanal + Hydrogen peroxide (R09076, EC 1.5.3.16, 1.5.3.17); catalysed by polyamine oxidase (FMS1, K13367). Genes: budding yeast FMS1.
Step 4: 3-Aminopropanal => beta-Alanine. 3-Aminopropanal + NAD+ + H2O <=> beta-Alanine + NADH + H+ (R00904, EC 1.2.1.19, 1.2.1.3, 1.2.1.5); catalysed by aldehyde dehydrogenase (NAD+) (ALDH, K00128). Genes: human ALDH2, ALDH1B1, ALDH3A2; budding yeast ALD5, HFD1, ALD3, ALD2, ALD4, ALD6; Arabidopsis ALDH2B7, ALDH3H1, ALDH2B4, ALDH22A1, ALDH3I1, ALDH3F1.
Step 5: (R)-Pantoate + beta-Alanine => Pantothenate. ATP + (R)-Pantoate + beta-Alanine <=> AMP + Diphosphate + Pantothenate (R02473, EC 6.3.2.1); catalysed by pantoate--beta-alanine ligase (panC, K01918). Genes: budding yeast PAN6; Arabidopsis PANC; E. coli panC.

Required orthologs, block by block
Step 1: 3-methyl-2-oxobutanoate hydroxymethyltransferase (panB, K00606)
Step 2: 2-dehydropantoate 2-reductase (panE, apbA, K00077)
Step 3: polyamine oxidase (FMS1, K13367)
Step 4: aldehyde dehydrogenase (NAD+) (ALDH, K00128)
Step 5: pantoate--beta-alanine ligase (panC, K01918)

Logical definition
K00606 K00077 K13367 K00128 K01918

Organisms with the complete set
  45 genomes: Fungi 45
  Including Saccharomyces cerevisiae (budding yeast)

Pathways
  Pantothenate and CoA biosynthesis (map00770)
  Metabolic pathways (map01100)
  Biosynthesis of cofactors (map01240)

References
  White WH et al. Saccharomyces cerevisiae is capable of de Novo pantothenic acid biosynthesis involving a novel pathway of beta-alanine production from spermine. J Biol Chem 276:10794-800 (2001) doi:10.1074/jbc.M009804200
  White WH et al. Specialization of function among aldehyde dehydrogenases: the ALD2 and ALD3 genes are required for beta-alanine biosynthesis in Saccharomyces cerevisiae. Genetics 163:69-77 (2003)
